The schematic of shikimate pathway in E
Novel technologies combined with traditional metabolic engineering strategies facilitate the construction of shikimate-producing Escherichia coli. Pengfei Gu, et al. Microb Cell Fact. 2017;16:167. PMC5622527, F1

The schematic of shikimate pathway in E. coli

Automatic matches of the figure's words to Homo sapiens gene names (unchecked): PGLS, GALP, RGS19, LNCAROD, DHPS, PIEZO1, PAEP, PREP, PTPN22, IRF6, INPP5K, F11, PTCRA, TCFL5
